Reaction: a diphospho-5'-ribonucleotide-[mRNA] (MNXM1133912) + H(+) (MNXM1) + phosphate (MNXM9) = a 5'-triphospho-ribonucleotide-[mRNA] (MNXM1133913) + H2O (WATER)
Mass and charge balanced.

The same reaction in each source database:
- MetaCyc: a 5'-triphospho-ribonucleotide-[mRNA] + H2O => a diphospho-5'-ribonucleotide-[mRNA] + phosphate + H+

Names: mRNA 5'-phosphatase
EC numbers: 3.6.1.74 (mRNA 5'-phosphatase)
Source identifiers: MetaCyc RXN-21860
MetaNetX MNXR193471
